EC 1.1.1.100: 3-oxoacyl-[acyl-carrier-protein] reductase (BRENDA) (part 1 of 4)
Synonyms: 3-ketoacyl acyl carrier protein reductase, 3-ketoacyl-(acyl-carrier-protein) reductase, 3-ketoacyl-ACP reductase, 3-ketoacyl-ACP reductase/3R-hydroxyacyl-CoA dehydrogenase, 3-ketoacyl-ACP(CoA) reductase, 3-ketoacyl-acyl carrier protein reductase, 3-ketoacyl-thioester reductase, 3-ketoacyl-[acyl-carrier-protein] reductase, 3-oxo-acyl-ACP reductase, 3-oxoacyl-(acyl carrier protein) reductase, 3-oxoacyl-(acyl-carrier-protein) reductase, 3-oxoacyl-ACP reductase, 3-oxoacyl-AcpM reductase, 3-oxoacyl-thioester reductase, 3-oxoacyl-[ACP]reductase, ACP reductase, beta-ketoacyl acyl carrier protein (ACP) reductase, beta-ketoacyl acyl carrier protein reductase, beta-ketoacyl reductase, beta-ketoacyl thioester reductase, beta-ketoacyl-(acyl carrier protein) reductase, beta-ketoacyl-ACP reductase, beta-ketoacyl-acyl carrier protein reductase, beta-ketoacyl-[acyl carrier protein] reductase, beta-ketoacyl-[acyl-carrier protein] (ACP) reductase, BKR, FabG, FabG1, FabG2, fabG3, fabG4, KACPR, KAR, KCR1, KCR2, ketoacyl-acyl carrier protein reductase, MabA, MSMEG_3150, MSMEG_6753, NADPH-dependent acetoacetyl coenzyme A reductase, NADPH-specific 3-oxoacyl-[acylcarrier protein]reductase, OAR, OAR1, Oar1p, PA4389, PA4786, PHA-specific acetoacetyl-CoA reductase, PhaB, pks3, polyhydroxyalkanoate-specific acetoacetyl coenzyme A reductase, reductase, 3-oxoacyl-[acyl carrier protein], RhlG, XCC0416
BRENDA pathways: butanoate fermentation; lipid metabolism; palmitate biosynthesis
KEGG pathways: Butanoate metabolism; Fatty acid biosynthesis; Glyoxylate and dicarboxylate metabolism; Microbial metabolism in diverse environments
MetaCyc pathways: (5Z)-dodecenoate biosynthesis I; (5Z)-dodecenoate biosynthesis II; (R)- and (S)-3-hydroxybutanoate biosynthesis (engineered); 8-amino-7-oxononanoate biosynthesis I; 8-amino-7-oxononanoate biosynthesis IV; acetyl-CoA fermentation to butanoate; anteiso-branched-chain fatty acid biosynthesis; cis-vaccenate biosynthesis; ethylmalonyl-CoA pathway; even iso-branched-chain fatty acid biosynthesis; fatty acid elongation -- saturated; gondoate biosynthesis (anaerobic); mycolate biosynthesis; octanoyl-[acyl-carrier protein] biosynthesis (mitochondria, yeast); odd iso-branched-chain fatty acid biosynthesis; oleate biosynthesis IV (anaerobic); palmitate biosynthesis II (type II fatty acid synthase); palmitate biosynthesis III; palmitoleate biosynthesis I (from (5Z)-dodec-5-enoate); petroselinate biosynthesis; polyhydroxybutanoate biosynthesis; stearate biosynthesis II (bacteria and plants); stearate biosynthesis IV; streptorubin B biosynthesis; tetradecanoate biosynthesis (mitochondria)

Shimakata, T.; Stumpf, P.K. Purification and characterizations of beta-ketoacyl-[acyl-carrier-protein] reductase, beta-hydroxyacyl-[acylcarrier-protein] dehydrase, and enoyl-[acyl-carrier-protein] reductase from Spinacia oleracea leaves (1982), Arch. Biochem. Biophys., 218, 77-91.
Organisms: Escherichia coli, Spinacia oleracea
Substrates and products: 3-oxoacyl-[acyl-carrier protein] + NADPH <=> (3R)-3-hydroxyacyl-[acyl-carrier protein] + NADP+ [Escherichia coli, Spinacia oleracea]; acetoacetyl-CoA + NADPH + H+ -> D-beta-hydroxybutyryl-CoA + NADP+ [Escherichia coli, Spinacia oleracea]; acetoacetyl-[acyl-carrier protein] + NADPH <=> D-beta-hydroxybutyryl-[acyl-carrier protein] + NADP+ [Escherichia coli, Spinacia oleracea]; L-isomer completely inactive [Escherichia coli, Spinacia oleracea]
Cofactors: NADH (NADPH is much more effective than NADH) [Spinacia oleracea]; NADP+ [Escherichia coli, Spinacia oleracea]; NADPH [Escherichia coli, Spinacia oleracea]
Inhibitors (-): not: N-ethylmaleimide, arsenite [Spinacia oleracea]; p-chloromercuribenzoate [Spinacia oleracea]
KM: 0.0037 mM for acetoacetyl-[acyl-carrier protein] [Spinacia oleracea]; 0.025 mM for NADPH [Spinacia oleracea]; 0.25 mM for acetoacetyl-CoA [Spinacia oleracea]
Specific activity: 0.0032 µmol/min/mg [Escherichia coli]; 0.005 µmol/min/mg [Spinacia oleracea]; 7.95 µmol/min/mg [Spinacia oleracea]
Source tissue: leaf [Spinacia oleracea]
Subunits: tetramer (4 * 24200, SDS-PAGE) [Spinacia oleracea]
Molecular weight: 24200 Da (4 * 24200, SDS-PAGE) [Spinacia oleracea]; 97000 Da (gel filtration) [Spinacia oleracea]
pH range: 6-8.7 (both reaction directions) [Spinacia oleracea]
Storage: -20°C, stable for 2 months [Spinacia oleracea]

Shimakata, T.; Stumpf, P.K. The procaryotic nature of the fatty acid synthetase of developing Carthamus tinctorius L. (Safflower) seeds (1982), Arch. Biochem. Biophys., 217, 144-154.
Organisms: Carthamus tinctorius
Protein: safflower
Natural substrates and products: 3-oxoacyl-[acyl-carrier protein] + NADPH -> (3R)-3-hydroxyacyl-[acyl-carrier protein] + NADP+ (enzyme in fatty acid synthesis)
Substrates and products: 3-oxoacyl-[acyl-carrier protein] + NADPH -> (3R)-3-hydroxyacyl-[acyl-carrier protein] + NADP+; acetoacetyl-[acyl-carrier protein] + NADPH -> D-beta-hydroxybutyryl-[acyl-carrier protein] + NADP+
Cofactors: NADPH
KM: 0.009 mM for acetoacetyl-[acyl-carrier protein]; 0.016 mM for NADPH
Specific activity: 0.0197 µmol/min/mg
Source tissue: seed

Sheldon, P.S.; Safford, R.; Slabas, A.R.; Kekwick, R.G.O. 3-Oxoacyl-[acyl carrier protein] reductase: a component of plant fatty acid synthase (1988), Biochem. Soc. Trans., 16, 392-393.
Organisms: Brassica napus, Persea americana
Protein: oilseed [Brassica napus]; avocado [Persea americana]
Natural substrates and products: 3-oxoacyl-[acyl-carrier protein] + NADPH -> (3R)-3-hydroxyacyl-[acyl-carrier protein] + NADP+ (first reduction step of fatty acid synthase) [Brassica napus, Persea americana]
Substrates and products: 3-oxoacyl-[acyl-carrier protein] + NADPH -> (3R)-3-hydroxyacyl-[acyl-carrier protein] + NADP+ [Brassica napus, Persea americana]; acetoacetyl-CoA + NADPH + H+ -> D-beta-hydroxybutyryl-CoA + NADP+ [Brassica napus, Persea americana]; acetoacetyl-N-cysteamine + NADPH -> D-3-hydroxybutyryl-N-cysteamine + NADP+ [Brassica napus, Persea americana]; acetoacetyl-[acyl-carrier protein] + NADPH -> D-beta-hydroxybutyryl-[acyl-carrier protein] + NADP+ (much greater specificity for acetoacetyl-ACP than for either of the model substrates acetoacetyl-CoA or acetoacetyl-N-acetylcysteamine) [Brassica napus, Persea americana]; animals, yeast and Mycobacteria have fatty acid synthetase containing all the individual activities on one or two multifunctional polypeptide chains, plants and most bacterial systems, including E. coli, possess individual monofunctional enzymes and a separate acyl carrier protein [Brassica napus, Persea americana]
Cofactors: NADPH (absolute specificity for NADPH) [Brassica napus, Persea americana]
Source tissue: mesocarp [Persea americana]
Subunits: animals, yeast and Mycobacteria have fatty acid synthetases containing all the individual activities on one or two multifunctional polypeptide chains, plants and most bacterial systems, including Escherichia coli, possess individual monofunctional enzymes and a separate acyl carrier protein [Brassica napus, Persea americana]; tetramer [Persea americana]; tetramer (4 * 20000-30000, SDS-PAGE) [Brassica napus]

Volpe, J.J.; Vagelos, P.R. Saturated fatty acid biosynthesis and its regulation (1973), Annu. Rev. Biochem., 42, 21-60.
Organisms: Escherichia coli
Natural substrates and products: 3-oxoacyl-[acyl-carrier protein] + NADPH -> (3R)-3-hydroxyacyl-[acyl-carrier protein] + NADP+ (first reduction step of fatty acid synthase)
Substrates and products: 3-oxoacyl-[acyl-carrier protein] + NADPH -> (3R)-3-hydroxyacyl-[acyl-carrier protein] + NADP+; only D-(-) isomer is oxidized; beta-ketoacyl thioesters of CoA and pantetheine metabolized at slower rates; equally active on beta-ketoacyl-ACP derivatives of C4 to C16; broad specificity for chain length of substrates; L-isomer completely inactive
Cofactors: NADPH

Toomey, R.E.; Wakil, S.J. Studies on the mechanism of fatty acid synthesis. XV. Preparation and general properties of beta-ketoacyl acyl carrier protein reductase from Escherichia coli (1966), Biochim. Biophys. Acta, 116, 189-197.
Organisms: Escherichia coli
Substrates and products: 3-oxoacyl-[acyl-carrier protein] + NADPH -> (3R)-3-hydroxyacyl-[acyl-carrier protein] + NADP+ (pH 6.0-7.0, equilibrium almost completely favors formation of the beta-hydroxyacyl ACP derivatives; product: product is the D-(-)-stereoisomer); acetoacetyl-CoA + NADPH + H+ <=> D-beta-hydroxybutyryl-CoA + NADP+; acetoacetyl-[acyl-carrier protein] + NADPH <=> D-beta-hydroxybutyryl-[acyl-carrier protein] + NADP+; broad specificity for chain length of substrates
Cofactors: NADPH (absolute specificity for NADPH)
Specific activity: 4930 µmol/min/mg (purified enzyme)
pH optimum: 6-7

Sheldon, P.S.; Kekwick, R.G.O.; Smith, C.G.; Sidebottom, C.; Slabas, A.R. 3-Oxoacyl-[ACP] reductase from oil seed rape (Brassica napus) (1992), Biochim. Biophys. Acta, 1130, 151-159.
Organisms: Brassica napus
Protein: oilseed
Substrates and products: 3-oxoacyl-[acyl-carrier protein] + NADPH -> (3R)-3-hydroxyacyl-[acyl-carrier protein] + NADP+; acetoacetyl-CoA + NADPH + H+ -> D-beta-hydroxybutyryl-CoA + NADP+; acetoacetyl-N-cysteamine + NADPH -> D-3-hydroxybutyryl-N-cysteamine + NADP+; acetoacetyl-[acyl-carrier protein] + NADPH -> D-beta-hydroxybutyryl-[acyl-carrier protein] + NADP+
Cofactors: NADPH
KM: 0.003 mM for acetoacetyl-[acyl-carrier protein]; 0.023 mM for NADPH (+ acetoacetyl-[acyl-carrier-protein]); 0.035 mM for N-(2-sulfanylethyl)acetamide; 0.261 mM for acetoacetyl-CoA
Specific activity: 136000 µmol/min/mg (purified enzyme, protein determination by calculation from absorption at 280 nm)
Subunits: tetramer (4 * 20000-30000, SDS-PAGE)
Molecular weight: 120000 Da (gel filtration)
Stability: inactivation by dilution can be partly prevented by inclusion of NADPH
Storage: 27°C, 100 mM potassium phosphate buffer, 13% loss of activity after 24 h; 4°C, 100 mM potassium phosphate, 52% loss of activity after 24 h

Sheldon, P.S.; Kekwick, R.G.O.; Sidebottom, C.; Smith, C.G.; Slabas, A.R. 3-Oxoacyl-(acyl-carrier protein) reductase from avocado (Persea americana) fruit mesocarp (1990), Biochem. J., 271, 713-720.
Organisms: Persea americana
Substrates and products: 3-oxoacyl-[acyl-carrier protein] + NADPH -> (3R)-3-hydroxyacyl-[acyl-carrier protein] + NADP+; acetoacetyl-CoA + NADPH + H+ -> D-beta-hydroxybutyryl-CoA + NADP+; acetoacetyl-N-acetylcysteamine + NADPH + H+ <=> D-3-hydroxybutyryl-N-acetylcysteamine + NADP+; acetoacetyl-N-cysteamine + NADPH -> D-3-hydroxybutyryl-N-cysteamine + NADP+; acetoacetyl-[acyl-carrier protein] + NADPH -> D-beta-hydroxybutyryl-[acyl-carrier protein] + NADP+
Cofactors: NADPH
Inhibitors (-): Phenylglyoxal (with NADPH 45% remaining activity, without total loss of activity)
KM: 0.0079 mM for acetoacetyl-[acyl-carrier protein]; 0.0093 mM for NADPH; 0.47 mM for acetoacetyl-CoA; 48 mM for acetoacetyl-N-acetylcysteamine
Specific activity: 280 µmol/min/mg (acetoacetyl-N-acetylcysteamine); 450 µmol/min/mg (acetoacetyl-CoA); 530 µmol/min/mg (acetoacteyl-ACP); 9401 µmol/min/mg (purified enzyme, protein determination by amino acid analysis)
Source tissue: mesocarp
Subunits: tetramer (4 * 28000, SDS-PAGE)
Molecular weight: 28000 Da (4 * 28000, SDS-PAGE); 130000 Da (gel filtration)
Stability: inactivation by dilution can be partly prevented by inclusion of NADPH
Storage: 27°C, 2 M NaCl, 24 h stable

Shimakata, T.; Stumpf, P.K. The purification and function of acetyl coenzyme A:acyl carrier protein transacylase (1983), J. Biol. Chem., 258, 3592-3598.
Organisms: Brassica juncea, Carthamus tinctorius, Cuphea lutea, Persea americana, Pisum sativum, Spinacia oleracea
Protein: rapeseed [Brassica juncea]; safflower [Carthamus tinctorius]
Substrates and products: 3-oxoacyl-[acyl-carrier protein] + NADPH -> (3R)-3-hydroxyacyl-[acyl-carrier protein] + NADP+ [Spinacia oleracea, Pisum sativum, Persea americana, Brassica juncea, Carthamus tinctorius, Cuphea lutea]
Cofactors: NADPH [Spinacia oleracea, Pisum sativum, Persea americana, Brassica juncea, Carthamus tinctorius, Cuphea lutea]
Specific activity: 0.0132 µmol/min/mg [Pisum sativum]; 0.0168 µmol/min/mg [Cuphea lutea]; 0.0189 µmol/min/mg [Carthamus tinctorius]; 0.0192 µmol/min/mg [Spinacia oleracea]; 0.0366 µmol/min/mg [Brassica juncea]
Source tissue: leaf [Spinacia oleracea, Pisum sativum]; seed [Persea americana, Brassica juncea, Carthamus tinctorius, Cuphea lutea]

Hendren, R.W.; Bloch, K. Fatty acid synthetases from Euglena gracilis. Separation of component activities of the ACP-dependent fatty acid synthetase and partial purification of the beta-ketoacyl-ACP synthetase (1980), J. Biol. Chem., 255, 1504-1508.
Organisms: Euglena gracilis, Euglena gracilis Z
Substrates and products: 3-oxoacyl-[acyl-carrier protein] + NADPH -> (3R)-3-hydroxyacyl-[acyl-carrier protein] + NADP+ [Euglena gracilis, Euglena gracilis Z]
Cofactors: NADH is used by NADH-dependent 3-oxoacyl [ACP]-reductase, EC 1.1.1.121 [Euglena gracilis]; NADPH [Euglena gracilis]
Molecular weight: 44000 Da (gel filtration) [Euglena gracilis]

Shimakata, T.; Stumpf, P.K. Fatty acid synthetase of Spinacia oleracea leaves (1982), Plant Physiol., 69, 1257-1262.
Organisms: Spinacia oleracea
Natural substrates and products: 3-oxoacyl-[acyl-carrier protein] + NADPH -> (3R)-3-hydroxyacyl-[acyl-carrier protein] + NADP+ (enzyme in fatty acid synthesis)
Substrates and products: 3-oxoacyl-[acyl-carrier protein] + NADPH -> (3R)-3-hydroxyacyl-[acyl-carrier protein] + NADP+; acetoacetyl-[acyl-carrier protein] + NADPH -> D-beta-hydroxybutyryl-[acyl-carrier protein] + NADP+
Cofactors: NADH (NADPH is much more effective than NADH); NADPH (much more effective than NADH)
KM: 0.015 mM for NADPH; 0.017 mM for acetoacetyl-[acyl-carrier protein]
Source tissue: leaf
Molecular weight: 64000 Da (gel filtration)
pH optimum: 5.7-6.2

Caughey, I.; Kekwick, R.G.O. The characteristics of some components of the fatty acid synthetase system in the plastids from the mesocarp of avocado (Persea americana) fruit (1982), Eur. J. Biochem., 123, 553-561.
Organisms: Persea americana
Substrates and products: 3-oxoacyl-[acyl-carrier protein] + NADPH -> (3R)-3-hydroxyacyl-[acyl-carrier protein] + NADP+
Cofactors: NADH is used by NADH-dependent 3-oxoacyl [ACP]-reductase, EC 1.1.1.121; NADPH
Source tissue: mesocarp
Molecular weight: 40000-46000 Da (gel filtration, sucrose density gradient centrifugation)
pH optimum: 6.5
pH range: 5.5-8.5 (about 50% of activity maximum at pH 5.5 and 8.5)

Klein, B.; Pawlowski, K.; Höricke-Grandpierre, C.; Schell, J.; Töpfer, R. Isolation and characterization of a cDNA from Cuphea lanceolata encoding a beta-ketoacyl-ACP reductase (1992), Mol. Gen. Genet., 233, 122-128.
Organisms: Cuphea lanceolata
Substrates and products: acetoacetyl-CoA + NADPH + H+ -> D-beta-hydroxybutyryl-CoA + NADP+
Cofactors: NADPH
Inhibitors (-): Phenylglyoxal
Specific activity: 3839 µmol/min/mg (recombinant protein, cosubstrate NADH, pH 7.0, phosphate buffer); 83140 µmol/min/mg (cosubstrate NADPH, pH 8.35, carbonate buffer); 180400 µmol/min/mg (recombinant protein, cosubstrate NADPH, pH 7.0, phosphate buffer)
Source tissue: flower; leaf; root; seed
Variants: glutathione-S-transferase fusion protein without transit peptide, expressed in Escherichia coli
Subunits: ? * 27000, DNA sequence calculation
Molecular weight: 27000 Da (? * 27000, DNA sequence calculation)
Cloning: expression of protein without transit peptide in Escherichia coli

Morbidoni, H.R.; de Mendoza, D.; Cronan, J.E. Bacillus subtilis acyl carrier protein is encoded in a cluster of lipid biosynthesis genes (1996), J. Bacteriol., 178, 4794-4800.
Organisms: Bacillus subtilis
Subunits: ? * 24000, SDS-PAGE
Molecular weight: 24000 Da (? * 24000, SDS-PAGE)
Cloning: expression in Escherichia coli

Rafferty, J.B.; Fisher, M.; Langridge, S.J.; Martindale, W.; Thomas, N.C.; Simon, J.W.; Bithell, S.; Slabas, A.R.; Rice, D.W. Crystallization of the NADP-dependent beta-keto acyl carrier protein reductase from Escherichia coli (1998), Acta Crystallogr. Sect. D, 54, 427-429.
Organisms: Escherichia coli
Substrates and products: 3-oxoacyl-[acyl-carrier protein] + NADPH <=> (3R)-3-hydroxyacyl-[acyl-carrier protein] + NADP+
Cofactors: NADP+
Cloning: overexpression of fabG gene in Escherichia coli strain BL21 (DE3)
Names used: BKR

Fisher, M.; Sedelnikowa, S.E.; Martindale, W.; Thomas, N.C.; Simon, J.W.; Slabas, A.R.; Rafferty, J.B. Crystallization of the NADP-dependent beta-keto acyl-carrier protein reductase from Brassica napus (2000), Acta Crystallogr. Sect. D, 56, 86-88.
Organisms: Brassica napus
Substrates and products: 3-oxoacyl-[acyl-carrier protein] + NADPH -> (3R)-3-hydroxyacyl-[acyl-carrier protein] + NADP+
Cloning: overexpression in Escherichia coli strain BL21 (DE3)
Names used: BKR

Fisher, M.; Kroon, J.T.M.; Martindale, W.; Stuitje, A.R.; Slabas, A.R.; Rafferty, J.B. The x-ray structure of Brassica napus beta-keto acyl carrier protein reductase and its implications for substrate binding and catalysis (2000), Structure, 8, 339-347.
Organisms: Brassica napus, Escherichia coli
Reaction and mechanism: a (3R)-3-hydroxyacyl-[acyl-carrier protein] + NADP+ = a 3-oxoacyl-[acyl-carrier protein] + NADPH + H+ (belongs to family of short-chain alcohol dehydrogenases (SDR) with catalytic triad Ser154, Tyr167 and Lys171, catalytic mechanism) [Brassica napus]
Natural substrates and products: 3-oxoacyl-[acyl-carrier protein] + NADPH -> (3R)-3-hydroxyacyl-[acyl-carrier protein] + NADP+ [Escherichia coli]; 3-oxoacyl-[acyl-carrier protein] + NADPH -> (3R)-3-hydroxyacyl-[acyl-carrier protein] + NADP+ (enzyme is part of the dissociable fatty acid synthase type II multienzyme complex for de novo synthesis of fatty acids from acetyl-CoA and malonyl-CoA) [Brassica napus]; 3-oxoacyl-[acyl-carrier protein] + NADPH -> (3R)-3-hydroxyacyl-[acyl-carrier protein] + NADP+ (enzyme in fatty acid synthesis) [Brassica napus]; catalyzes also the reduction of the beta-keto group of unsaturated acyl chains during biosynthesis of unsaturated fatty acids [Escherichia coli]
Substrates and products: 3-oxoacyl-[acyl-carrier protein] + NADPH -> (3R)-3-hydroxyacyl-[acyl-carrier protein] + NADP+ (belongs to family of short-chain alcohol dehydrogenases (SDR) with catalytic triade Ser154, Tyr167 and Lys171, catalytic mechanism) [Brassica napus]; acetoacetyl-CoA + NADPH + H+ -> D-beta-hydroxybutyryl-CoA + NADP+ [Escherichia coli, Brassica napus]; acetoacetyl-N-cysteamine + NADPH -> D-3-hydroxybutyryl-N-cysteamine + NADP+ [Escherichia coli, Brassica napus]; acetoacetyl-[acyl-carrier protein] + NADPH -> D-beta-hydroxybutyryl-[acyl-carrier protein] + NADP+ [Escherichia coli, Brassica napus]
Cofactors: NADPH (absolute specificity for NADPH) [Escherichia coli, Brassica napus]
Crystal structure: structure determination and similarities within short-chain alcohol dehydrogenase family, catalytic mechanism [Brassica napus]
Names used: BKR [Escherichia coli, Brassica napus]

Pillai, S.; Rajagopal, C.; Kapoor, M.; Kumar, G.; Gupta, A.; Surolia, N. Functional characterization of beta-ketoacyl-ACP reductase (FabG) from Plasmodium falciparum (2003), Biochem. Biophys. Res. Commun., 303, 387-392.
Organisms: Plasmodium falciparum
Protein: fabG (Q965D6)
Substrates and products: acetoacetyl-CoA + NADPH + H+ -> D-beta-hydroxybutyryl-CoA + NADP+
Cofactors: NADPH (exhibits negative cooperativity for its interaction with the enzyme)
KM: 0.075 mM for acetoacetyl-CoA (pH 7.5)
kcat: 0.014 s-1 for acetoacetyl-CoA (pH 7.5)
Localisation: soluble (recombinant enzyme from Escherichia coli)
Subunits: x * 28000, SDS-PAGE
Molecular weight: 28000 Da (x * 28000, SDS-PAGE)
Cloning: expression in Escherichia coli
Names used: FabG

Wang, H.; Cronan, J.E. Only one of the two annotated Lactococcus lactis fabG genes encodes a functional beta-ketoacyl-acyl carrier protein reductase (2004), Biochemistry, 43, 11782-11789.
Organisms: Lactococcus lactis
Protein: ssp. lactis IL 1403
Natural substrates and products: FabG1 is responsible for the first reductive step of the fatty acid synthetic cycle. FabG2 is inactive in fatty acid synthesis
Substrates and products: beta-ketobutyryl-CoA + NADPH -> beta-hydroxybutyryl-CoA + NADP+ (complementation of Escherichia coli fabG mutant with Lactobacillus lactis fabG genes shows that fabG1 encodes a functional beta-ketoacyl ACP reductase and fabG2 encodes an enzyme that has activity with the model substrate beta-ketobutyryl-CoA, but lacks the ability to support fatty acid synthesis both in vivo and in vitro)
Inhibitors (-): Acyl carrier protein (beta-ketobutyryl-CoA reductase activity of FabG1 is inhibited, activity of FabG2 is unaffected)
KM: 0.29 mM for beta-ketobutyryl-CoA (pH 7.0, 30°C, FabG1); 4.06 mM for beta-ketobutyryl-CoA (pH 7.0, 30°C, FabG2)
Subunits: x * 24000, recombinant methionine-labelled FabG2, SDS-PAGE; x * 25000, recombinant methionine-labelled FabG1, SDS-PAGE
Molecular weight: 24000 Da (x * 24000, recombinant methionine-labelled FabG2, SDS-PAGE); 25000 Da (x * 25000, recombinant methionine-labelled FabG1, SDS-PAGE)
Cloning: complementation of Escherichia coli fabG mutant with Lactobacillus lactis fabG genes shows that fabG1 encodes a functional beta-ketoacyl ACP reductase and fabG2 encodes an enzyme that has activity with the model substrate beta-ketobutyryl-CoA, but lacks the ability to support fatty acid synthesis both in vivo and in vitro
Names used: FabG1

Lai, C.Y.; Cronan, J.E. Isolation and characterization of beta-ketoacyl-acyl carrier protein reductase (fabG) mutants of Escherichia coli and Salmonella enterica serovar typhimurium (2004), J. Bacteriol., 186, 1869-1878.
Organisms: Escherichia coli, Salmonella enterica subsp. enterica serovar Typhimurium
Protein: serovar typhimurium [Salmonella enterica subsp. enterica serovar Typhimurium]
Natural substrates and products: beta-ketoacyl-[acyl-carrier protein] + NADPH -> beta-hydroxyacyl-[acyl-carrier protein] + NADP+ (first reductive step in the elongation cycle of fatty acid biosynthesis) [Salmonella enterica subsp. enterica serovar Typhimurium, Escherichia coli]
Substrates and products: acetoacetyl-CoA + NADPH + H+ -> D-beta-hydroxybutyryl-CoA + NADP+ [Salmonella enterica subsp. enterica serovar Typhimurium, Escherichia coli]
Cofactors: NADPH [Salmonella enterica subsp. enterica serovar Typhimurium, Escherichia coli]
Variants: A154T (similar thermal stability as wild-type enzyme) [Escherichia coli]; A154T/E233K (temperature-sensitive phenoptype, reductase activity is much more thermolabile than the activity of the wild-type strain) [Escherichia coli]; E233K (temperature-sensitive mutant enzyme does not allow growth of Escherichia coli at 42°C in complementation assay) [Salmonella enterica subsp. enterica serovar Typhimurium]; E233K (temperature-sensitive phenoptype, reductase activity is much more thermolabile than the activity of the wild-type strain) [Escherichia coli]; M125I/S233T (temperature-sensitive mutant enzyme does not allow growth of Escherichia coli at 42°C in complementation assay) [Salmonella enterica subsp. enterica serovar Typhimurium]
Thermal stability: 30 °C (wild-type enzyme: about 15% loss of activity after 15 min, mutant enzyme E233K: about 60% loss of activity after 10 min,mutant enzyme A164T: about 20% loss of activity after 15 min, mutant enzyme A154T/E233K: about 80% loss of activity after 15 min) [Escherichia coli]; 37 °C (wild-type enzyme: about 40% loss of activity after 15 min, mutant enzyme E233K: about 90% loss of activity after 10 min, mutant enzyme A164T: about 25% loss of activity after 15 min, mutant enzyme A154T/E233K: about 80% loss of activity after 5 min) [Escherichia coli]; 45 °C (wild-type enzyme: about 70% loss of activity after 15 min, mutant enzyme E233K: complete loss of activity after 10 min, mutant enzyme A164T: about 60% loss of activity after 15 min, mutant enzyme A154T/E233K: complete loss of activity after 5 min) [Escherichia coli]
Names used: beta-ketoacyl-acyl carrier protein reductase [Salmonella enterica subsp. enterica serovar Typhimurium, Escherichia coli]; FabG [Salmonella enterica subsp. enterica serovar Typhimurium, Escherichia coli]

Hoang, T.T.; Sullivan, S.A.; Cusick, J.K.; Schweizer, H.P. beta-Ketoacyl acyl carrier protein reductase (FabG) activity of the fatty acid biosynthetic pathway is a determining factor of 3-oxo-homoserine lactone acyl chain lengths (2002), Microbiology, 148, 3849-3856.
Organisms: Pseudomonas aeruginosa
Natural substrates and products: the beta-ketoacyl acyl carrier protein reductase activity of the fatty acid biosynthetic pathway is a determining factor of 3-oxo-homoserine lactone acyl chain lengths
Cofactors: NADPH
Names used: beta-ketoacyl acyl carrier protein reductase; FabG

Poletto, S.S.; da Fonseca, I.O.; de Carvalho, L.P.; Basso, L.A.; Santos, D.S. Selection of an Escherichia coli host that expresses mutant forms of Mycobacterium tuberculosis 2-trans enoyl-ACP(CoA) reductase and 3-ketoacyl-ACP(CoA) reductase enzymes (2004), Protein Expr. Purif., 34, 118-125.
Organisms: Mycobacterium tuberculosis
Cloning: selection of an Escherichia coli, BL21(DE3)NH host that stably expresses mutant forms of 3-ketoacyl-ACP(CoA) reductase
Names used: 3-ketoacyl-ACP(CoA) reductase

Nomura, C.T.; Taguchi, K.; Gan, Z.; Kuwabara, K.; Tanaka, T.; Takase, K.; Doi, Y. Expression of 3-ketoacyl-acyl carrier protein reductase (fabG) genes enhances production of polyhydroxyalkanoate copolymer from glucose in recombinant Escherichia coli JM109 (2005), Appl. Environ. Microbiol., 71, 4297-4306.
Organisms: Escherichia coli, Pseudomonas sp.
Protein: gene fabG [Escherichia coli]; fabG (Q4AE87) (strain 61-3, non-pathogenic strain from soil, gene fabG) [Pseudomonas sp.]
Substrates and products: 3-oxodecanoyl-CoA + NADPH -> (R)-3-hydroxydecanoyl-CoA + NADP+ [Escherichia coli, Pseudomonas sp.]; 3-oxododecanoyl-CoA + NADPH -> (R)-3-hydroxydodecanoyl-CoA + NADP+ [Escherichia coli, Pseudomonas sp.]; 3-oxohexanoyl-CoA + NADPH -> (R)-3-hydroxyhexanoyl-CoA + NADP+ [Escherichia coli, Pseudomonas sp.]; 3-oxooctanoyl-CoA + NADPH -> (R)-3-hydroxyoctanoyl-CoA + NADP+ [Escherichia coli, Pseudomonas sp.]; acetoacetyl-CoA + NADPH -> 3-hydroxybutyryl-CoA + NADP+ [Escherichia coli, Pseudomonas sp.]; FabG substrate specificity overview [Escherichia coli, Pseudomonas sp.]
Cofactors: NADPH [Escherichia coli, Pseudomonas sp.]
pH optimum: 8 (assay at) [Escherichia coli, Pseudomonas sp.]
Temperature optimum: 22 °C (assay at room temperature) [Escherichia coli, Pseudomonas sp.]
Cloning: gene fabG, overexpression of His-tagged enzyme in strain BL21(DE3) [Escherichia coli]; gene fabG, overexpression of His-tagged enzyme in strain BL21(DE3), recombinant expression in Escherichia coli strain JM109 leads to enhanced production of polyhydroxyalkanoate, PHA, copolymer from glucose, PHA composition, overview [Pseudomonas sp.]
Purification: recombinant His-tagged enzyme from strain BL21(DE3) by nickel affinity chromatography [Escherichia coli, Pseudomonas sp.]
Names used: 3-ketoacyl-acyl carrier protein reductase [Escherichia coli, Pseudomonas sp.]; FabG [Escherichia coli, Pseudomonas sp.]

Wickramasinghe, S.R.; Inglis, K.A.; Urch, J.E.; Mueller, S.; van Aalten, D.M.; Fairlamb, A.H. Kinetic, inhibition and structural studies on 3-oxoacyl-ACP reductase from Plasmodium falciparum, a key enzyme in fatty acid biosynthesis (2006), Biochem. J., 393, 447-457.
Organisms: Plasmodium falciparum
Protein: Q86RB1 (gene fabG)
Reaction and mechanism: a (3R)-3-hydroxyacyl-[acyl-carrier protein] + NADP+ = a 3-oxoacyl-[acyl-carrier protein] + NADPH + H+ (ordered bi bi kinetic mechanism, [acyl-carrier protein] recognition mechanism)
Substrates and products: acetoacetyl-CoA + NADPH -> 3-hydroxybutyryl-CoA + NADP+
Cofactors: NADPH (cofactor binding structure and mechanism)
Metals and ions: the enzyme activity is maximal at a ionic strength of 325 mM
Inhibitors (-): 3-hydroxybutyryl-CoA (competitive product inhibition); bithionol (over 75% inhibition at 0.02 mM, IC50: 0.010 mM); bromochlorophen (an anthelmintic agent, over 75% inhibition at 0.02 mM, IC50: 0.0154 mM); di-resorcinol sulfide (over 75% inhibition at 0.02 mM, IC50: 0.0038 mM); Hexachlorophene (an anthelmintic and antimicrobial agent, over 75% inhibition at 0.02 mM, IC50: 0.002 mM); no inhibition by triclosan
Ki: 0.0102 mM for 3-hydroxybutyryl-CoA (pH 6.8, 25°C, recombinant enzyme)
IC50: 0.002 mM for Hexachlorophene (an anthelmintic and antimicrobial agent, over 75% inhibition at 0.02 mM, IC50: 0.002 mM); 0.0038 mM for di-resorcinol sulfide (over 75% inhibition at 0.02 mM, IC50: 0.0038 mM); 0.01 mM for bithionol (over 75% inhibition at 0.02 mM, IC50: 0.010 mM); 0.0154 mM for bromochlorophen (an anthelmintic agent, over 75% inhibition at 0.02 mM, IC50: 0.0154 mM)
KM: kinetic analysis of the recombinant enzyme, kinetic mechanism; 0.0475 mM for NADPH (pH 6.8, 25°C, recombinant enzyme); 0.51 mM for acetoacetyl-CoA (pH 6.8, 25°C, recombinant enzyme)
kcat: 265 s-1 for NADPH (pH 6.8, 25°C, recombinant enzyme); 265 s-1 for acetoacetyl-CoA (pH 6.8, 25°C, recombinant enzyme)
Post-translational modification: the enzyme contains a signal peptide
Subunits: tetramer (crystal structure and ultrafiltration, quarternary structure analysis, monomer interactions, conformations in absence and presence of cofactor NADP+)
pH optimum: 6.8
Temperature optimum: 25 °C (assay at)
Stability: the purified recombinant enzyme is stable at room temperature at concentrations above 0.2 mg/ml, but unstable at 0.01 mg/ml
Crystal structure: purified recombinant enzyme, vapour diffusion method, 10 mg/ml protein in 20 mM HEPES, pH 6.8, 0.5 M NaCl, 1 mM DTT, and 0.5 mM EDTA, is mixed with an equal volume of reservoir solution containing 0.1 M MES, pH 6.0, 35% v/v 2-methyl-2,4-pentanediol, and 0.2 M LiSO4, equilibration against 1 ml of mother liquor, room temperature, 6 weeks, X-ray diffraction structure determination and analysis at 1.9 A resolution
Cloning: gene fabG, DNA and amino acid sequence determination and analysis, expression of His10-tagged enzyme in Escherichia coli
Purification: recombinant His10-tagged enzyme from Escherichia coli by nickel affinity chromatography and gel filtration
Names used: 3-oxoacyl-ACP reductase; FabG; OAR

Patel, M.P.; Liu, W.S.; West, J.; Tew, D.; Meek, T.D.; Thrall, S.H. Kinetic and chemical mechanisms of the fabG-encoded Streptococcus pneumoniae beta-ketoacyl-ACP reductase (2005), Biochemistry, 44, 16753-16765.
Organisms: Streptococcus pneumoniae
Reaction and mechanism: a (3R)-3-hydroxyacyl-[acyl-carrier protein] + NADP+ = a 3-oxoacyl-[acyl-carrier protein] + NADPH + H+ reaction mechanism, random bi bi kinetic mechanism
Natural substrates and products: acetoacetyl-CoA + NADPH -> 3-hydroxybutyryl-CoA + NADP+
Substrates and products: acetoacetyl-CoA + NADPH -> 3-hydroxybutyryl-CoA + NADP+
Cofactors: NADPH
Inhibitors (-): DL-3-hydroxybutyryl-CoA competitive product inhibition; NADP+ competitive product inhibition
Temperature optimum: 30 assay at
Names used: beta-ketoacyl-ACP reductase; KACPR
KM (mM): detailed steady-state kinetic analysis, solvent and multiple kinetic isotope effects, random bi bi kinetic mechanism; 0.4 NADPH pH 7.6, 30°C; 2.2 acetoacetyl-CoA pH 7.6, 30°C
Organism: gene fabG
kcat (1/s): 11 NADPH pH 7.6, 30°C; 11 acetoacetyl-CoA pH 7.6, 30°C
pH Optimum: 7.6
pH Range: 5.5 9.5 pH profile, detailed mechanistic pH-dependence analysis, overview

Silva, R.G.; de Carvalho, L.P.; Blanchard, J.S.; Santos, D.S.; Basso, L.A. Mycobacterium tuberculosis beta-ketoacyl-acyl carrier protein (ACP) reductase: kinetic and chemical mechanisms (2006), Biochemistry, 45, 13064-13073.
Organisms: Mycobacterium tuberculosis
Protein: gene mabA
Reaction and mechanism: a (3R)-3-hydroxyacyl-[acyl-carrier protein] + NADP+ = a 3-oxoacyl-[acyl-carrier protein] + NADPH + H+ (chemical and kinetic mechanism)
Natural substrates and products: 3-oxoacyl-[acyl-carrier protein] + NADPH <=> 3-hydroxyacyl-[acyl-carrier protein] + NADP+
Substrates and products: acetoacetyl-CoA + NADPH <=> 3-hydroxybutyryl-CoA + NADP+
Cofactors: NADP+; NADPH
Inhibitors (-): 3-hydroxybutyryl-CoA (noncompetitive product inhibition pattern); NADP+ (noncompetitive product inhibition pattern)
Ki: product inhibition kinetics, overview
KM: detailed kinetic and thermodynamic analysis, solvent and multiple kinetic isotope effects, kinetic mechanism; 0.026 mM for NADPH (pH 7.6, 30°C); 0.165 mM for acetoacetyl-CoA (pH 7.6, 30°C)
kcat: 7 s-1 for acetoacetyl-CoA (pH 7.0, 25°C); 7 s-1 for NADPH (pH 7.6, 30°C)
pH optimum: 7 (assay at)
pH range: 5.8-10 (pH profile, pH-dependence analysis, overview)
Temperature optimum: 25 °C (assay at)
Temperature range: 15-37 °C (temperature profile)
Names used: ACP reductase; beta-ketoacyl-acyl carrier protein reductase; MabA